# RELA
Organism: Homo sapiens

Complexes listed under this subunit:
NFKB1, RELA, NFKBIZ [KEGG-MEDICUS]
RELA x2, SETD6 x2 [PDB; PDB:3qxy, PDB:3rc0]
KPNA4 x2, NFKB1 x2, RELA x2 [PDB; PDB:7lf4]
SNAIL/RELA/PARP1: SNAI1, PARP1, RELA [SIGNOR]
RELA-STAT3 complex: STAT3, RELA [CORUM; PMID 12057007]
Nfkb1-Rela complex: NFKB1, RELA, REL [Compleat; PMID 9738011]
REL/RELA: RELA, REL [ComplexPortal, SIGNOR; PMID 14755292, 30205516, 17072323]
IKB(beta)-RELA-cREL complex: RELA, REL, NFKBIB [CORUM, Compleat; PMID 9135156]
IKB(alpha)-RELA-cREL complex: NFKBIA, RELA, REL [CORUM, Compleat; PMID 9135156]
IKB(epsilon)-RELA-cREL complex: NFKBIE, RELA, REL [CORUM, Compleat; PMID 9135156]
p50-p65 NF(kappa)B-SRC1 complex: NFKB1, RELA, NCOA1 [CORUM, Compleat; PMID 9556555]
ESR1-RELA-BCL3-NCOA3 complex: ESR1, BCL3, RELA, NCOA3 [CORUM, Compleat; PMID 16331275]
MURR1-NF(kappa)Bp65-IKBA complex: NFKBIA, RELA, COMMD1 [CORUM, Compleat; PMID 14685242]
NFKB1-NFKB2-RELA-RELB complex: NFKB1, NFKB2, RELB, RELA [CORUM, Compleat; PMID 15782119]
NFKB1-NFKB2-REL-RELA-RELB complex: NFKB1, NFKB2, RELB, RELA, REL [CORUM, Compleat; PMID 15782119]
REL-MAP3K8-RELA-TNIP2-PAPOLA complex: MAP3K8, PAPOLA, RELA, REL, TNIP2 [CORUM, Compleat; PMID 14743216]
CHUK-IQGAP2-AKAP8L-RELA-TNIP2 complex: CHUK, RELA, IQGAP2, TNIP2, AKAP8L [CORUM, Compleat; PMID 14743216]
hs4 enhancer complex (faster migrating complex): POU2F2, POU2F1, NFKB1, YY1, RELA [CORUM, Compleat; PMID 14707079]
IKBA-p50-p65 Nf(kappa)B complex: NFKB1 x2, NFKBIA x2, RELA x2 [CORUM, Compleat, PDB; PMID 12972430, 9738011; PDB:1nfi]
NF-kappaB DNA-binding transcription factor complex, p65/p65: RELA x2 [ComplexPortal; PMID 14755292, 30205516, 17072323]
NF-kappaB DNA-binding transcription factor complex, p52/p65: NFKB2, RELA [ComplexPortal; PMID 14755292, 30205516, 17072323]
IkappaB kinase complex (IKBKB, CHUK, IKBKAP, NFKBIA, RELA, MAP3K14): IKBKB, CHUK, ELP1, NFKBIA, RELA, MAP3K14 [CORUM, Compleat; PMID 9751059]
NfKb-p65/p50: NFKB1 x4, RELA x4 [CORUM, Compleat, ComplexPortal, KEGG-MEDICUS, PDB, SIGNOR; PMID 14755292, 30205516, 17072323, 9556555; PDB:3gut]
CHUK-NFKB2-REL-IKBKG-SPAG9-NFKB1-NFKBIE-COPB2-TNIP1-NFKBIA-RELA-TNIP2 complex: NFKBIE, CHUK, SPAG9, NFKB1, NFKBIA, COPB2, NFKB2, RELA, REL, TNIP1, TNIP2, IKBKG [CORUM, Compleat; PMID 14743216]
TNF-alpha/NF-kappa B signaling complex (SEC16A, CHUK, IKBKB, NFKB2, REL, IKBKG, MAP3K14, RELA, FBXW7, USP2): IKBKB, SEC16A, CHUK, USP2, NFKB2, RELA, REL, FBXW7, MAP3K14, IKBKG [CORUM, Compleat; PMID 14743216]
TNF-alpha/NF-kappa B signaling complex (CHUK, KPNA3, NFKB2, NFKBIB, REL, IKBKG,  NFKB1, NFKBIE, RELB,  NFKBIA, RELA, TNIP2): NFKBIE, KPNA3, CHUK, NFKB1, NFKBIA, NFKB2, RELB, RELA, REL, NFKBIB, TNIP2, IKBKG [CORUM, Compleat; PMID 14743216]